Pathway: methylglyoxal degradation
Organism: Albidiferax ferrireducens (strain ATCC BAA-621 / DSM 15236 / T118) (Rhodoferax ferrireducens)

Class: Secondary metabolite metabolism

Sub-pathway: (R)-lactate from methylglyoxal
Step 2 of 2: Hydroxyacylglutathione hydrolase, gene gloB (Rfer_1462), UniProt Q21YF8, EC 3.1.2.6
  an S-(2-hydroxyacyl)glutathione + H2O = a 2-hydroxy carboxylate + glutathione + H(+) [RHEA:21864]
  Cofactors: Zn(2+)
  Evidence for the pathway: by sequence model
